Conserved ABA signaling pathway in epidermis of H
Evolutionary Conservation of ABA Signaling for Stomatal Closure. Shengguan Cai, et al. Plant Physiol. 2017 Jun;174(2):732-747. PMC5462018, F5

Conserved ABA signaling pathway in epidermis of H. vulgare and P. proliferum. The signaling network is formed by four main functional categories: ABA biosynthesis (pink), ABA transportation (green), signal transduction (purple), and the downstream ion channels and transporters (light blue). Heatmap of transcriptome of H. vulgare epidermis in drought stress (left and middle) and qPCR of P. proliferum epidermis in ABA treatment (right) are shown. ABCC, ATP-binding cassette C transporter; ABCG, ATP-binding cassette G; ABF, ABA responsive elements-binding factor; ABI4, ABA insensitive4; AHA, Arabidopsis plasma membrane H+-ATPase; AKT1, Ser/Thr kinase1; ALMT, aluminum-activated malate transporter; AREB, AREB-like protein; AVP, Arabidopsis vacuolar H+-pyrophosphatase; CAS, calcium sensing receptor; CHLH, protoporphyrin IX magnesium chelatase, subunit H; CLC-C, chloride channel C; CNGC, cyclic nucleotide gated channel; CYP707A, cytochromeP450 family 707 superfamily A; GORK, gated outwardly rectifying K+ channel; GTG, GPCR-type g protein1; KAT, guard cell inwardly rectifying K+ channel; MAPK, mitogen activated kinase-like protein; MYB, MYB domain protein; NADPBRF, NAD(P)-binding Rossmann-fold superfamily protein; NCED3, 9-cis-epoxycarotenoid dioxygenase6; OST1, open stomata1; PLDa1, phospholipase Dα1; PP2C, Protein Phosphatase 2C; RBOH, respiratory burst oxidase homolog protein; RCAR, regulatory component of ABA receptor; SLAC, slow anion channel; STP1, sugar transporter1; VHA, vacuolar H+-ATPase; ZEP, zeaxanthin epoxidase.

Automatic matches of the figure's words to Homo sapiens gene names (unchecked): MYB, AVP, SEA
